aromatic polyketides biosynthesis

3 reactions in ModelSEED biochemistry, ordered through shared intermediates.

1. NARINGENIN-CHALCONE-SYNTHASE-RXN (rxn01178): 3 Malonyl-CoA + 4-Coumaroyl-CoA => 4 CoA + 3 CO2 + Apigenin
2. Malonyl-CoA:4-Coumaroyl-CoA malonyltransferase(cyclizing) (rxn01179): 3 H+ + 3 Malonyl-CoA + 4-Coumaroyl-CoA => 4 CoA + 3 CO2 + Isosalipurpol. EC 2.3.1.74
3. RXN-7822.c (rxn24463): 3 H+ + 3 Malonyl-CoA + 4-Coumaroyl-CoA => 4 CoA + 3 CO2 + p-Coumaroyltriacetic acid lactone. EC 2.3.1.-

Classes: Polyketide Biosynthesis; Secondary Metabolite Biosynthesis